Reaction catalysed:
- 2 Fe(III)-[cytochrome b1] + formate = 2 Fe(II)-[cytochrome b1] + CO2 + H(+)
Rhea reactions: 2 Fe(III)-[cytochrome b1] + formate = 2 Fe(II)-[cytochrome b1] + CO2 + H(+) (RHEA:21520)

This is EC 1.2.2.1, formate dehydrogenase (cytochrome).
Class: Oxidoreductases (EC 1.-.-.-) > Acting on the aldehyde or oxo group of donors (EC 1.2.-.-) > With a cytochrome as acceptor (EC 1.2.2.-)
